Reaction: diphosphate + Carbon + AMP = ATP + octadecenoate + CoA
Not balanced or not checked.

The same reaction in each source database:
- ModelSEED: ATP + CoA + octadecenoate = PPi + AMP + C

Names: Acyl-CoA Synthetase; JM_Cre_212; long-chain-fatty-acid--CoA ligase
EC numbers: 6.2.1.3 (long-chain-fatty-acid--CoA ligase)
Source identifiers: ModelSEED rxn33918
MetaNetX MNXR180429
